Drug: Vildagliptin (JAN/USAN/INN)
KEGG drug D07080
Also called: Equa (TN); Galvus (TN)

[Properties]
  Formula: C17H25N3O2
  Exact mass: 303.1947
  Mol weight: 303.40

[Efficacy]
  Antidiabetic, Dipeptidyl peptidase-4 (DPP-4) inhibitor

[Targets]
  DPP4 (CD26)

[Pathways of the targets]
  Protein digestion and absorption (hsa04974)

[Class]
  Antidiabetic agent
  DG02044  Hypoglycemic agent
  DG01601  DPP-4 inhibitor

[Classification]
  Anatomical Therapeutic Chemical (ATC) classification > A ALIMENTARY TRACT AND METABOLISM > A10 DRUGS USED IN DIABETES > A10B BLOOD GLUCOSE LOWERING DRUGS, EXCL. INSULINS > A10BH Dipeptidyl peptidase 4 (DPP-4) inhibitors > A10BH02 Vildagliptin
  Therapeutic category of drugs in Japan > 3  Agents affecting metabolism > 39  Other agents affecting metabolism > 396  Antidiabetic agents > 3969  Others
  Drug groups > Antidiabetic agent > DG02044  Hypoglycemic agent > DG01601  DPP-4 inhibitor
  Drug classes > Antidiabetic agent > DG01601  DPP-4 inhibitor
  Drug classes > Antidiabetic agent > DG02044  Hypoglycemic agent
  Target-based classification of drugs > Peptidases and inhibitors > Serine peptidases > Prolyl oligopeptidase family > DPP4 (CD26)
  New drug approvals in Europe [br08329.html] > European public assessment reports (EPAR) authorised medicine
  New drug approvals in Japan [br08318.html] > Drugs with new active ingredients

[Comment]
  Therapeutic category: 3969
  ATC code: A10BH02
  Product: D07080<JP>
  Product (mixture): D10743<JP>

[Cross-references]
  CAS: 274901-16-5
  PubChem: 51091422
  LigandBox: D07080
  J-GLOBAL: J2.160.644H
